SARS-CoV(-2) host cell infection, replication (Phase I) and induction of immune response (Phase II)
COVID-19/SARS-CoV-2 Infection: Lysosomes and Lysosomotropism Implicate New Treatment Strategies and Personal Risks. Markus Blaess, et al. Int J Mol Sci. 2020 Jul;21(14):4953. PMC7404102, F1

SARS-CoV(-2) host cell infection, replication (Phase I) and induction of immune response (Phase II). Spike protein (S protein) of SARS-CoV-2 binds to host cell membrane presented ACE2 (cellular receptor); it either enters the endocytic pathway (A) or fuses via TMPRSS2-mediated cleavage of the ACE2-S protein complex directly with the cell membrane (B). Traveling down the endosomal pathway, the maturation of early endosomes (EE), via late endosomes (LE) to early lysosomes (EL), and finally lysosomes, is accompanied by vacuolar acidification (indicated as red area). In late endosomes/lysosomes, the ACE2-S protein complex is cleaved via cathepsin L, resulting in the fusion of the viral and host cell membrane. After release into the cytoplasm, translation of viral RNA into the polyprotein takes place. Afterwards, the polyprotein is cleaved into several active non-structural proteins by the chymotrypsin-like protease subunit (3CLpro), including RNA depending RNA polymerase (RdRp). RdRp subsequently synthesizes progeny genomes and subgenomic mRNAs translated to structural proteins at the endoplasmatic reticulum. Both structural proteins and progeny genomes meet in the endoplasmic reticulum-Golgi intermediate compartment (ERGIC), resulting in the assembled SARS-CoV-2 virus. Finally, the nucleocapsid is released from host cell via exocytosis. In Phase II, SARS-CoV-2 is recognized and internalized by antigen presenting cells (APC), triggering an innate immune response which is accompanied by a release of cytokines, including Interleukin-6 (IL-6). In severe cases, a massive release of IL-6 leads to the cytokine release syndrome (CRS).

Possible Homo sapiens genes, matched automatically to the figure's text: TMPRSS2, ACE2, IL6, APC
Possible Mus musculus genes, matched automatically to the figure's text: Tmprss2, Ace2, Il6, Apc
